DGCR11 (Homo sapiens): relations recorded in Comparative Toxicogenomics Database

DGCR11 is affected by 17beta-estradiol [PMID 31614463]; 2,3,7,8-tetrachlorodibenzodioxine [PMID 22574217]; Lactic Acid [PMID 30851411]; bisphenol A [PMID 31715268].